Indole alkaloid biosynthesis

50 reactions in ModelSEED biochemistry, ordered through shared intermediates.

1. L-Tryptophan decarboxy-lyase (rxn00484): L-Tryptophan + H+ => CO2 + Tryptamine. EC 4.1.1.105, 4.1.1.28
2. 3-alpha(S)-Strictosidine tryptamine-lyase (rxn02655): Tryptamine + Secologanin => H2O + Strictosidine. EC 4.3.3.2
3. Strictosidine beta-D-glucohydrolase (rxn02704): H2O + Strictosidine => D-Glucose + Strictosidine aglycone. EC 3.2.1.105; dG'0 -3.2 +/- 0.4 kcal/mol (eQuilibrator)
4. Strictosidine beta-D-glucohydrolase (rxn15431): H2O + Strictosidine <=> beta-D-Glucose + Strictosidine aglycone. EC 3.2.1.105; dG'0 -3.1 +/- 0.5 kcal/mol (eQuilibrator)
5. Strictosidine beta-D-glucohydrolase (rxn15432): H2O + Strictosidine <=> Strictosidine aglycone + alpha-D-Glucose. EC 3.2.1.105; dG'0 -3.1 +/- 0.5 kcal/mol (eQuilibrator)
6. Geissoschizine:NADP+ 4,21-oxidoreductase (rxn02722): NADP + Geissoschizine <=> NADPH + 4,21-Dehydrogeissoschizine. EC 1.3.1.36
7. R05846 (rxn04078): 4,21-Dehydrogeissoschizine => H+ + Cathenamine
8. R05847 (rxn04079): NADPH + 2 H+ + Cathenamine <=> NADP + Ajmalicine
9. R05849 (rxn04081): Ajmalicine => 5 H+ + Serpentine
10. 10-deoxysarpagine:NADP+ oxidoreductase (rxn04060): NADP + Sarpagan-17-ol <=> NADPH + H+ + Vellosimine. EC 1.1.1.273
11. 10-deoxysarpagine,NADPH:oxygen oxidoreductase (10-hydroxylating) (rxn04061): NADPH + O2 + 2 H+ + Sarpagan-17-ol => H2O + NADP + Sarpagine. EC 1.14.13.91
12. R05829 (rxn04062): Geissoschizine <=> 2 H+ + Polyneuridine aldehyde
13. polyneuridine aldehyde hydrolase (decarboxylating) (rxn04058): H2O + Polyneuridine aldehyde <=> CO2 + Methanol + 16-Epivellosimine. EC 3.1.1.78
14. R05826 (rxn04059): 16-Epivellosimine <=> Vellosimine
15. R05844 (rxn04076): Dialdehyde => Strictosidine aglycone
16. R05845 (rxn04077): Dialdehyde => H2O + 4,21-Dehydrocorynantheine aldehyde
17. R05824 (rxn04057): 4,21-Dehydrocorynantheine aldehyde <=> 4,21-Dehydrogeissoschizine. dG'0 -14.0 +/- 0.7 kcal/mol (eQuilibrator)
18. R05852 (rxn04083): 3 H+ + 4,21-Dehydrogeissoschizine <=> Stemmadenine
19. rxn04084 (rxn04084): H+ + Stemmadenine <=> H2O + Tabersonine
20. tabersonine,NADPH:oxygen oxidoreductase (16-hydroxylating) (rxn04086): NADPH + O2 + H+ + Tabersonine => H2O + NADP + 16-Hydroxytabersonine. EC 1.14.13.73
21. S-adenosyl-L-methionine:16-Hydroxytabersonine 16-O-methyltransferase (rxn04114): S-Adenosyl-L-methionine + 16-Hydroxytabersonine <=> S-Adenosyl-homocysteine + H+ + 16-Methoxytabersonine. EC 2.1.1.94
22. R05856 (rxn04087): H2O + 16-Methoxytabersonine <=> 16-Methoxy-2,3-dihydro-3-hydroxytabersonine
23. S-Adenosyl-L-methionine:16-methoxy-2,3-dihydro-3-hydroxytabersonine N-methyltransferase (rxn02819): S-Adenosyl-L-methionine + 16-Methoxy-2,3-dihydro-3-hydroxytabersonine <=> S-Adenosyl-homocysteine + H+ + Deacetoxyvindoline. EC 2.1.1.99
24. desacetoxyvindoline,2-oxoglutarate:oxygen oxidoreductase (4b-hydroxylating) (rxn04088): O2 + 2-Oxoglutarate + Deacetoxyvindoline => CO2 + Succinate + Deacetylvindoline. EC 1.14.11.20
25. Acetyl-CoA:17-O-deacetylvindoline 17-O-acetyltransferase (rxn02311): Acetyl-CoA + Deacetylvindoline <=> CoA + Vindoline. EC 2.3.1.107
26. R05858 (rxn04089): H+ + Vindoline + Catharanthine <=> 3',4'-Anhydrovinblastine
27. rxn04090 (rxn04090): Vinblastine => H2O + 3',4'-Anhydrovinblastine
28. R05860 (rxn04091): Vinblastine => Vincristine
29. 17-O-acetylnorajmaline:NADP+ oxidoreductase (rxn04109): NADP + 17-O-Acetylnorajmaline <=> NADPH + H+ + 1,2-Dihydrovomilenine. EC 1.3.1.73
30. 1,2-dihydrovomilenine:NADP+ oxidoreductase (rxn04108): NADP + 1,2-Dihydrovomilenine <=> NADPH + H+ + Vomilenine. EC 1.5.1.32
31. UDP-glucose:vomilenine 21-O-beta-D-glucosyltransferase (rxn04112): UDP-glucose + Vomilenine <=> UDP + H+ + Raucaffricine. EC 2.4.1.219
32. Raucaffricine beta-D-glucohydrolase (rxn02631): H2O + Raucaffricine <=> D-Glucose + Vomilenine. EC 3.2.1.125
33. 17-O-acetylnorajmaline O-acetylhydrolase (rxn04110): H2O + 17-O-Acetylnorajmaline <=> Acetate + H+ + Norajmaline. EC 3.1.1.80
34. R05881 (rxn04111): S-Adenosyl-L-methionine + Norajmaline <=> S-Adenosyl-homocysteine + Ajmaline
35. R05848 (rxn04080): NADPH + 2 H+ + Cathenamine <=> NADP + Tetrahydroalstonine
36. rxn04085 (rxn04085): Stemmadenine <=> H2O + Catharanthine
37. R05866 (rxn04097): NADPH + O2 + H+ + Tabersonine => H2O + NADP + Lochnericine
38. R05867 (rxn04098): Lochnericine => Horhammericine
39. rxn04100 (rxn04100): H2O + Tabersonine <=> Minovincinine
40. R05870 (rxn04101): Acetyl-CoA + Minovincinine <=> CoA + Echitovenine
41. R05871 (rxn04102): 19-Hydroxytabersonine <=> Horhammericine
42. R05872 (rxn04103): Tabersonine => 19-Hydroxytabersonine
43. R05873 (rxn04104): 4,21-Dehydrogeissoschizine <=> 19-epi-Cathenamine
44. R05874 (rxn04105): NADPH + H+ + 19-epi-Cathenamine <=> NADP + 19-epi-Ajmalicine
45. acyl-CoA:16-epivellosimine O-acetyltransferase (cyclizing) (rxn04106): Acetyl-CoA + 16-Epivellosimine <=> CoA + Vinorine. EC 2.3.1.160
46. vinorine ,NADPH:oxygen oxidoreductase (21a-hydroxylating) (rxn04107): NADPH + O2 + H+ + Vinorine => H2O + NADP + Vomilenine. EC 1.14.13.75
47. R05886 (rxn04115): Tabersonine => Lochnerinine
48. R05868 (rxn06988): Tabersonine => Horhammericine
49. Raucaffricine beta-D-glucohydrolase (rxn15419): H2O + Raucaffricine <=> beta-D-Glucose + Vomilenine. EC 3.2.1.125
50. Raucaffricine beta-D-glucohydrolase (rxn15420): H2O + Raucaffricine <=> Vomilenine + alpha-D-Glucose. EC 3.2.1.125